Subunit: RPLP2
Organism: Homo sapiens

Complexes listed under this subunit:
- RPLP2 x2 [PDB; PDB:2w1o]
- RPLP1, RPLP2 [PDB; PDB:4beh, PDB:2lbf]